EC 2.2.1.1: transketolase (BRENDA) (part 7 of 11)
Reaction: sedoheptulose 7-phosphate + D-glyceraldehyde 3-phosphate = D-ribose 5-phosphate + D-xylulose 5-phosphate

Function:
- malfunction (enzyme knockdown suppresses HCC cell proliferation by inducing reactive eoxygen species accumulation and reactive oxygen species-associated cell-cycle delay); Homo sapiens [Xu 2016]
- malfunction (enzyme silencing aggravates the effect of chilling on growth in cucumber seedlings. Cucumber seedlings with enzyme inhibition decrease the mRNA level of FBPase); Cucumis sativus [Bi 2019]
- malfunction (transketolase-deficient Salmonella enterica Typhimurium can grow with glucose, but not ribose, as the sole carbon source); Salmonella enterica subsp. enterica serovar Typhimurium [Shaw 2018]
- metabolism (the enzyme is fundamental in the non-oxidative branch of the pentose phosphate pathway); Homo sapiens [Mesquita 2015]
- metabolism (transketolase is a key enzyme of the pentose phosphate pathway, the Calvin cycle and the ribulose monophosphate cycle); Bacillus methanolicus [Markert 2014]
- physiological function (Overexpression or deletion of the enzyme gene interferes with MarR repression of the marRAB operon. Deletion of enzyme gene increases antibiotic and oxidative stress susceptibilities, while its overexpression decreases them); Escherichia coli [Domain 2011]
- physiological function (after anti-transketolase-like enzyme 1 siRNA treatment in HeLa cells, total transketolase activity is significantly reduced and cell proliferation is remarkably inhibited. In endocervical epithelia cells, total transketolase activity and cell proliferation have no significant differences after siRNA treatment); Homo sapiens [Chen 2009]
- physiological function (enzyme overexpression relieves the effect of chilling on growth in cucumber seedlings. Cucumber seedlings, which overexpress enzyme, promote the mRNA level of FBPase); Cucumis sativus [Bi 2019]
- physiological function (evaluation of the loss-of-function results of transketolase by microinjection of transketolase double-stranded RNAs into germinal vesicle -stage oocytes, and culture of the oocytes in vitro. Despite the complete and specific knockdown of transketolase expression, germinal vesical breakdown occurred and meiosis was arrested at the metaphase I stage. The arrested oocytes exhibit spindle loss, chromosomal aggregation, and declined maturation promoting factor and mitogen-activated protein kinase activities. Transketolase and its associated pentose phosphate pathway play an important role in the MI-MII transition of the oocytes' meiotic cell cycle, but not in the process of germinal vesical breakdown); Mus musculus [Kim 2012]
- physiological function (gene disruption mutant displays a significant decrease in both growth on xylose and xylose-fermenting ability, and enzmye is also required for utilization of glucose. The rate of xylose consumption and ethanol production is slightly impaired in overexpressing strains); Saccharomyces cerevisiae [Matsushika 2012]
- physiological function (gene knock out from procyclic Trypanosoma brucei results in loss of transketolase activity ,but no growth phenotype is evident in the null mutants. Metabolite profiling to compare wild type and TKT null mutants reveals substantial increases in transketolase substrate metabolites coupled to loss of sedoheptulose 7-phosphate); Trypanosoma brucei [Stoffel 2011]
- physiological function (growth on xylose and xylose-fermenting ability are slightly influenced in a gene deltion mutant when xylose is used as the sole carbon source. The rate of xylose consumption and ethanol production is slightly impaired in overexpressing strains); Saccharomyces cerevisiae [Matsushika 2012]
- physiological function (in a transketolase I overexpressing strain, protein folding, transcriptional regulation, amino acid transport and Calvin-Benson-Bassham cycle-associated carbon metabolism are increased. In a transketolase I overexpressing strain, ATP synthesis, carbohydrate transport, glycolysis-associated carbon metabolism and Calvin-Benson-Bassham cycle-associated carbon metabolism are increased. Phosphoenolpyruvate carboxykinase activity is higher in transketolase over-expressing strains than in the control strain); Rhodopseudomonas palustris [Hu 2011]
- physiological function (increased transketolase activity causes reduced growth and results in leaf chlorosis); Arabidopsis thaliana [Khozaei 2015]
- physiological function (isoform TKL1 is responsible primarily for the response to osmotic stress); Moniliella megachiliensis [Iwata 2017]
- physiological function (isoform TKL2 is responsible primarily for the response to oxidative stress); Moniliella megachiliensis [Iwata 2017]
- physiological function (part of pentose phosphate pathway); Moniliella megachiliensis [Sawada 2009]
- physiological function (the enzyme is required for cancer growth because of its ability to affect the production of NAPDH to counteract oxidative stress. Overexpression of the enzyme is also closely associated with aggressive clinicopathological hepatocellular carcinoma cell features, including the presence of venous invasion and tumor microsatellite formation, increased tumor size, and absence of tumor encapsulation); Homo sapiens [Xu 2016]
- physiological function (the enzyme plays an important role in the proliferation of metastatic ovarian cancer cells); Homo sapiens [Ricciardelli 2015]
- physiological function (the enzyme vital for Pyropia haitanensis desiccation tolerance. Transgenic Chlamycomonas reinhardtii cells overexpressing the enzyme from Pyropia haitanensis grow better than the wild type cells in response to osmotic stress); Neoporphyra haitanensis [Shi 2019]
- physiological function (transketolase silencing inhibits the proliferation, growth, and migratory abilities of cultured hippocampal progenitor cells, without affecting neuritogenesis of culture hippocampal neurons); Mus musculus [Zhao 2009]

Expression:
- in response to short-term osmotic stress (20% glucose or 1.2 M NaCl), isoform TKL2 expression shows no significant change; Moniliella megachiliensis [Iwata 2017]
- down-regulated (after short-term oxidative stress (0.15 mM menadione), isoform TKL1 expression remains low); Moniliella megachiliensis [Iwata 2017]
- down-regulated (enzyme expression decreases after 24 h of chilling stress at 5°C); Cucumis sativus [Bi 2013]
- down-regulated (the enzyme activity is rapidly decreased with the increase in H2O2 concentration (0-60 mM)); Cucumis sativus [Bi 2019]
- up-regulated (enzyme overexpression in cancer cells is a response of Nuclear Factor, Erythroid 2-Like 2 activation); Homo sapiens [Xu 2016]
- up-regulated (expression of is up-regulated in the presence of xylose); Saccharomyces cerevisiae [Matsushika 2012]
- up-regulated (hydrogen peroxide induces enzyme expression at 1 h treatment, while an increase in expression of the marRAB operon occurrs only after 3 h exposure and is dependent on the presence of the enzmye gene); Escherichia coli [Domain 2011]
- up-regulated (in HeLa cells, transketolase-like enzyme 1 mRNA is specifically overexpressed compared with normal human endocervical epithelial cells); Homo sapiens [Chen 2009]
- up-regulated (in response to short-term osmotic stress (20% glucose or 1.2 M NaCl), isoform TKL1 expression increases rapidly through the first 40 min before subsequently decreasing gradually. Long-term osmotic stress (20% glucose) yields increased expression of isoform TLK1 starting at 12 h and continuing through 72 h); Moniliella megachiliensis [Iwata 2017]
- up-regulated (low temperature (5°C) and low light (0.1 mM m-2 s-1) induce enzyme expression); Cucumis sativus [Bi 2013]
- up-regulated (short-term oxidative stress (0.15 mM menadione) induces considerable increase in isoform TKL2. Long-term osmotic stress (20% glucose) yields increased expression of isoform TLK2 starting at 12 h and continuing through 72 h); Moniliella megachiliensis [Iwata 2017]
- up-regulated (the enzyme is upregulated in metastatic peritoneal implants); Homo sapiens [Ricciardelli 2015]

Localisation:
- chloroplast; Spinacia oleracea, Cyberlindnera jadinii, Craterostigma plantagineum, Arabidopsis thaliana, Cucumis sativus [Teige 1989, Racker 1961, Flechner 1996, Willige 2009, Khozaei 2015, Bi 2013, Zhao 2018]
- chloroplast (no stimulation by light); Triticum aestivum, Spinacia oleracea [Murphy 1982]
- cytoplasm; Homo sapiens [Zerilli 2008, Froehlich 2009, Kohrenhagen 2008]
- cytoplasm (isoform transketolase II is mostly distributed in the cytoplasm); Rhodopseudomonas palustris [Hu 2011]
- cytosol; Saccharomyces pastorianus, Cyberlindnera jadinii, Saccharomyces cerevisiae, Oryctolagus cuniculus, Spinacia oleracea, Lactiplantibacillus pentosus, Triticum aestivum, Rattus norvegicus, Sus scrofa, Plasmodium falciparum [Racker 1961, Murphy 1982, Kochetov 1982b, Paoletti 1986, Joshi 2008]
- cytosol (both isoforms Tkt7 and Tkt10); Craterostigma plantagineum [Willige 2009]
- cytosol (main localization); Trypanosoma brucei [Stoffel 2011]
- cytosol (predominantly cytosolic); Leishmania mexicana [Veitch 2004]
- endoplasmic reticulum (membrane); Rattus norvegicus [Boren 2006]
- glycosome (significant part of total activity); Leishmania mexicana [Veitch 2004]
- glycosome (to lesser extent than in cytosol); Trypanosoma brucei [Stoffel 2011]
- membrane (isoform transketolase I is primarily associated with the intracytoplasmic membrane); Rhodopseudomonas palustris [Hu 2011]
- nucleus; Plasmodium falciparum, Homo sapiens [Joshi 2008, Ricciardelli 2015]
- peroxisome; Rattus norvegicus [Boren 2006]
- plastid; Arabidopsis thaliana [Khozaei 2015]

Source tissue:
- BM-derived IPC cell, in bone marrow derived insulin-producing cells, transketolase is detectable under high glucose culture conditions; Rattus norvegicus [Oh 2009]
- LGSIL cell, low-grade squamous intraepithelial lesions, low expression of TKTL1. HGSIL cell, high-grade squamous intraepithelial lesions, high expression of TKTL1. ISCC cell, invasive squamous cell carcinomas, highest expression of TKTL1; Homo sapiens [Kohrenhagen 2008]
- TKTL1 is significantly overexpressed in tumors of astrocytic gliomas. Tumor grade significantly correlates with expression of TKTL1; Homo sapiens [Voelker 2008]
- diffuse expression of transketolase in ependymal cells of normal human brain. At the lesion border transketolase is expressed by oligodendrocyte precursors (NG2-positive precursor); Homo sapiens [Lovato 2008]
- in ONCO-DG-1 cells TKTL-1 is highly expressed. Present in FTC-238 cells and CGTH-W-1 cells. TKTL-1 is absent from normal thyrocytes; Homo sapiens [Froehlich 2009]
- in human nasopharyngeal carcinoma tissues, TKT and TKTL2 are not upregulated; Homo sapiens [Zhang 2008]
- isoform Tkt3 is constitutively expressed; Craterostigma plantagineum [Willige 2009]
- late trophozoite stage; Plasmodium falciparum [Joshi 2008]
- mucinous ovarian carcinoma tissue and borderline tumor tissue; Homo sapiens [Krockenberger 2007]
- transketolase activity is absent from the long slender bloodstream form of the parasite and the protein is not detectable in this life cycle stage, with the RNA present only at low abundance; Trypanosoma brucei [Stoffel 2011]
- adrenal gland (ganglion cells in medulla); Rattus norvegicus [Boren 2006]
- astrocyte (at the lesion border); Homo sapiens [Lovato 2008]
- blood; Homo sapiens, Mus musculus [Thomas 2008a, Le Huerou 2008, Lonsdale 2006]
- bone marrow cell line (adult bone marrow-derived insulin-producing cells, presence of transketolase protein under high-glucose conditions); Rattus norvegicus [Oh 2009]
- brain; Mus musculus, Homo sapiens [Blass 1982, Schenk 1998, Voelker 2008, Alexander-Kaufman 2009, Zhao 2009]
- brain (in normal human brain transketolase is expressed on almost the totality of mature oligodendrocytes and scattered NG2-positive precursors, diffusely on ependymal cells and on distinct subsets of neuronal populations); Homo sapiens [Lovato 2008]
- breast (only 29% of non-neoplastic breast tissues are TKTL1 immunopositive, including 9% with high expression levels); Homo sapiens [Foeldi 2007]
- breast cancer cell (TKTL1 expression in 86% of breast cancer specimens with 45% showing high expression levels); Homo sapiens [Foeldi 2007]
- carcinoma cell; Homo sapiens [Thomas 2008a]
- carcinoma cell (papillary thyroid carcinoma with or without lymph-node metastases); Homo sapiens [Zerilli 2008]
- cerebral cortex (thiamine-deficinet diet reduces transketolase activity in both cortex and hippocampus, without significantly affecting the activities of pyruvate dehydrogenase, alpha-ketoglutamate dehydrogenase, and glucose 6-phosphate dehydrogenase); Mus musculus [Zhao 2009]
- cerebral white matter (normal and multiple sclerosis samples); Homo sapiens [Lovato 2008]
- cervical cell line; Homo sapiens [Kohrenhagen 2008]
- colonic cancer cell; Homo sapiens [Hu 2007]
- cornea; Rattus norvegicus [Boren 2006]
- epithelial cell; Homo sapiens [Chen 2009]
- erythrocyte; Homo sapiens [Warnock 1982, Takeuchi 1986, Heinrich 1971, Schenk 1998, Lonsdale 2006, Alexander-Kaufman 2009]
- fruit; Cucumis sativus [Bi 2013]
- FTC-133 cell; Homo sapiens [Froehlich 2009]
- glioblastoma multiforme cell (compared with grades II and III astrocytic gliomas, glioblastoma multiformes show higher expression of TKTL1); Homo sapiens [Voelker 2008]
- HCT-116 cell; Homo sapiens [Thomas 2008a, Thomas 2008b]
- HeLa cell; Homo sapiens [Chen 2009]
- hepatocellular carcinoma cell; Homo sapiens [Xu 2016]
- hippocampus (thiamine-deficient diet reduces transketolase activity in both cortex and hippocampus, without significantly affecting the activities of pyruvate dehydrogenase, alpha-ketoglutamate dehydrogenase, and glucose 6-phosphate dehydrogenase); Mus musculus [Zhao 2009]
- INS-1 cell (insulinoma cell line); Rattus norvegicus [Oh 2009]
- INS-1 cell (insulinoma cell line. Proliferation of cells is not inhibited by transketolase inhibitor benfotiamine); Rattus norvegicus [Oh 2009]
- kidney (proximal tubules); Rattus norvegicus [Boren 2006]
- larynx; Homo sapiens [Voelker 2007]
- leaf; Spinacia oleracea, Triticum aestivum, Arabidopsis thaliana, Cucumis sativus, Saccharum officinarum, Craterostigma plantagineum [Horecker 1956, Demuynck 1990, Murphy 1982, Khozaei 2015, Bi 2013, Kalhori 2013, Zhang 2016, Bi 2019]
- leaf (rehydrated leaf, isoforms Tkt7 and Tkt10 are upregulated upon rehydration of desiccated plants); Craterostigma plantagineum [Willige 2009]
- leukocyte; Homo sapiens [Mocali 1989, Schenk 1998]
- liver; Oryctolagus cuniculus, Rattus norvegicus, Sus scrofa, Homo sapiens [Racker 1961, Horecker 1956, Kochetov 1982b, Philippov 1980, Paoletti 1986, Paoletti 1983, Masri 1988, Schenk 1998, Xu 2016]
- liver (parenchymal cell. Transketolase activity is present in peroxisomes and at membranes of granular endoplasmic reticulum); Rattus norvegicus [Boren 2006]
- LoVo cell; Homo sapiens [Hu 2007]
- LP-9 cell; Homo sapiens [Ricciardelli 2015]
- macrophage (at the lesion border); Homo sapiens [Lovato 2008]
- monocyte (at the lesion border); Homo sapiens [Lovato 2008]
- muscle; Oryctolagus cuniculus [Racker 1961]
- nasopharyngeal carcinoma cell (transketolase activity is significantly higher in nasopharyngeal carcinoma tissues than in chronic nasopharyngitis tissues. TKTL1 in human nasopharyngeal carcinoma tissues is upregulated, whereas TKT is not upregulated); Homo sapiens [Zhang 2008]
- nephroblastoma cell; Homo sapiens [Wu 2009]
- oligodendrocyte (transketolase is mainly expressed by oligodendrocytes in normal conditions, but is also present in oligodendrocytes in normal appearing white matter around multiple sclerosis plaques); Homo sapiens [Lovato 2008]
- oocyte (enzyme is highly expressed at 2 hours of spontaneous maturation in oocytes); Mus musculus [Kim 2012]
- OV-90 cell; Homo sapiens [Ricciardelli 2015]
- ovarian serous carcinoma cell; Homo sapiens [Ricciardelli 2015]
- ovarian serous carcinoma cell (significantly elevated expression of TKTL1 in serous papillary carcinomas in comparison to mucinous carcinomas, borderline tumors, and normal control ovarian tissue, which correlates with poor prognostic parameters); Homo sapiens [Krockenberger 2007]
- ovary; Homo sapiens [Krockenberger 2007]
- ovary cancer cell; Homo sapiens [Ricciardelli 2015]
- OVCA-5 cell; Homo sapiens [Ricciardelli 2015]
- OVCAR-3 cell; Homo sapiens [Ricciardelli 2015]
- peritoneal cancer cell; Homo sapiens [Ricciardelli 2015]
- primary cell; Homo sapiens [Ricciardelli 2015]
- root; Cucumis sativus [Bi 2013]
- seedling; Cucumis sativus [Bi 2019]
- SKOV-3 cell; Homo sapiens [Ricciardelli 2015]
- small intestine (epithelium); Rattus norvegicus [Boren 2006]
- spleen; Homo sapiens [Thomas 2008a]
- stem; Cucumis sativus [Bi 2013]
- tongue; Rattus norvegicus [Boren 2006]
- trachea; Rattus norvegicus [Boren 2006]

Post-translational modification:
- proteolytic modification (type-1 peroxisome targeting signal); Leishmania mexicana [Veitch 2004]

Variants:
- deletion of tktA increases antibiotic and oxidative stress susceptibilities; Escherichia coli [Domain 2007]
- in vitro induction of the expression by arabinose decreases the amount of recombinant enzyme isolated and lowers its specific activity; Homo sapiens [Meshalkina 2010]
- on LB medium, tktB mutants show no growth defect. TktA tktB double mutant shows growth inhibition in LB medium comparable to that observed in tktA ppGpp null strains. DELTAtktB::kan mutation confers synthetic growth defects in the tktA mutant similar to that observed from ppGpp deficiency. PpGpp regulates transketolase B activity in the tktA relA256 mutant; Escherichia coli [Harinarayanan 2008]
- tktA mutants are slightly slower growing on LB medium. TktA tktB double mutant shows growth inhibition in LB medium comparable to that observed in tktA ppGpp null strains. DELTAtktB::kan mutation confers synthetic growth defects in the tktA mutant similar to that observed from ppGpp deficiency. PpGpp regulates transketolase B activity in the tktA relA256 mutant; Escherichia coli [Harinarayanan 2008]
- A29D (specific activity is 2.7fold greater than for the wild-type); Escherichia coli [Hibbert 2007]
- A29D (specific activity with propionaldehyde as substrate is lower than for wild-type); Escherichia coli [Hibbert 2008]
- A29E (specific activity is 3fold greater than for the wild-type); Escherichia coli [Hibbert 2007]
- A29E (specific activity with propionaldehyde as substrate is 3.4fold greater than for wild-type); Escherichia coli [Hibbert 2008]
- C160A (81% of wild-type activity); Cereibacter sphaeroides [Bobst 2004]
- C160D (26% of wild-type activity); Cereibacter sphaeroides [Bobst 2004]
- C160E (7% of wild-type activity); Cereibacter sphaeroides [Bobst 2004]
- C160S (59% of wild-type activity); Cereibacter sphaeroides [Bobst 2004]
- D259A (specific activity is 2.3fold greater than for the wild-type); Escherichia coli [Hibbert 2007]
- D259A (specific activity with propionaldehyde as substrate is 2.3fold greater than for wild-type); Escherichia coli [Hibbert 2008]
- D259G (specific activity is 2fold greater than for the wild-type); Escherichia coli [Hibbert 2007]
- D259G (specific activity with propionaldehyde as substrate is 1.7fold greater than for wild-type); Escherichia coli [Hibbert 2008]
- D259Stop (specific activity with propionaldehyde as substrate is lower than for wild-type); Escherichia coli [Hibbert 2008]
- D381A (56fold less active than the wild-type enzyme. Shows significant destabilization of native and intermediate states of transketolase that can be monitored by changes in the urea denaturation transition mid-points (C1/2) measured by fluorescence); Escherichia coli [Aucamp 2008]
- D469A (specific activity with propionaldehyde as substrate is 4.3fold greater than for wild-type); Escherichia coli [Hibbert 2008]
- D469E (formation of (3S)-1,3-dihydroxypentan-2-one in 90% enantiomeric excess in the reaction of propanal + beta-hydroxypyruvate); Escherichia coli [Smith 2008]
- D469E (the mutant shows about 4.5fold increased activity with propionaldehyde and pyruvate as compared to the wild type enzyme); Escherichia coli [Yu 2020]
- D469S (specific activity with propionaldehyde as substrate is lower than for wild-type); Escherichia coli [Hibbert 2008]
- D469T (formation of (3S)-1,3-dihydroxypentan-2-one in 64% enantiomeric excess in the reaction of propanal + beta-hydroxypyruvate); Escherichia coli [Smith 2008]
- D469T (specific activity with propionaldehyde as substrate is 4.9fold greater than for wild-type. 8.5fold improvement in specificity towards propionaldehyde relative to glycolaldehyde); Escherichia coli [Hibbert 2008]
- D469T (the mutant shows activities towards the three benzaldehyde analogues, 3-formylbenzoic acid, 4-formylbenzoic acid and 3-hydroxybenzaldehyde compared to the wild type enzyme); Escherichia coli [Affaticati 2016]
- D469T (the mutant shows higher activity with 3-formylbenzoic acid and 4-formylbenzoic acid compared to the wild type enzyme); Escherichia coli [Payongsri 2015]
- D469T/R520Q (the mutant shows 80% activity with 3-formylbenzoic acid, 50% activity with 4-formylbenzoic acid and no activity with 3-hydroxybenzaldehyde compared to mutant enzyme D469T); Escherichia coli [Payongsri 2015]

References:
[Teige 1989] Teige, M.; Melzer, M.; Suss, K.H. Purification, properties and in situ localization of the amphibolic enzymes D-ribulose 5-phosphate 3-epimerase and transketolase from spinach chloroplasts (1989), Eur. J. Biochem., 252, 237-244.
[Racker 1961] Racker, E. Transketolase (1961), The Enzymes, 2nd Ed. (Boyer, P. D. , Lardy, H. , Myrbäck, K. , eds. ), 5, 397-406.
[Horecker 1956] Horecker, B.L.; Smyrniotis, P.Z.; Hurwitz, J. The role of xylulose 5-phosphate in the transketolase reaction (1956), J. Biol. Chem., 223, 1009-1019.
[Demuynck 1990] Demuynck, C.; Fisson, F.; Bennani-Baiti, I.; Samaki, H.; Mani, J.C. Immunoaffinity purification of transketolases from yeast and spnich leaves (1990), Agric. Biol. Chem., 54, 3073-3078.
[Murphy 1982] Murphy, D.J.; Walker, D.A. The properties from transketolase from photosynthetic tissue (1982), Planta, 155, 316-320.
[Kochetov 1982b] Kochetov, G.A. Transketolase from yeast, rat liver, and pig liver (1982), Methods Enzymol., 90, 209-223.
[Philippov 1980] Philippov, P.P.; Shestakova, I.K.; Tikhomirova, N.K.; Kochetov, G.A. Characterization and properties of pig liver transketolase (1980), Biochim. Biophys. Acta, 613, 359-369.
[Mocali 1989] Mocali, A.; Paoletti, F. Transketolase from human leukocytes. Isolation, properties and induction of polyclonal antibodies (1989), Eur. J. Biochem., 180, 213-219.
[Warnock 1982] Warnock, L.G.; Prudhomme, C.R. The isolation and preliminary characterization of apotransketolase from human erythrocytes (1982), Biochem. Biophys. Res. Commun., 106, 719-723.
[Takeuchi 1986] Takeuchi, T.; Nishino, K.; Itokawa, Y. Purification and characterization of, and preparation of an antibody to, transketolase from human red blood cells (1986), Biochim. Biophys. Acta, 872, 24-32.
[Paoletti 1986] Paoletti, F.; Aldinucci, D. Immunoaffinity purification of rat liver transketolase: evidence for multiple forms of the enzyme (1986), Arch. Biochem. Biophys., 245, 212-219.
[Paoletti 1983] Paoletti, F. Purification and properties of transketolase from fresh rat liver (1983), Arch. Biochem. Biophys., 222, 489-496.
[Masri 1988] Masri, S.W.; Ali, M.; Gubler, C.J. Isolation of transketolase from rabbit liver and comparison of some of its kinetic properties with transketolase from other sources (1988), Comp. Biochem. Physiol. B, 90, 167-172.
[Blass 1982] Blass, J.P.; Piacentini, S.; Boldizsar, E.; Baker, A. Kinetic studies of mouse brain transketolase (1982), J. Neurochem., 39, 729-733.
[Heinrich 1971] Heinrich, P.C.; Wiss, O. Transketolase from human erythrocytes. Purification and properties (1971), Helv. Chim. Acta, 54, 2658-2668.
[Flechner 1996] Flechner, A.; Dressen, U.; Westhoff, P.; Henze, K.; Schnarrenberger, C.; Martin, W. Molecular characterization of transketolase (EC 2.2.1.1) active in the Calvin cycle of spinach chloroplasts (1996), Plant Mol. Biol., 32, 475-484.
[Schenk 1998] Schenk, G.; Duggleby, R.G.; Nixon, P.F. Properties and functions of the thiamin diphosphate dependent enzyme transketolase (1998), Int. J. Biochem. Cell Biol., 30, 1297-1318.
[Bobst 2004] Bobst, C.E.; Tabita, F.R. The role of cysteine 160 in thiamine diphosphate binding of the Calvin-Benson-Bassham cycle transketolase of Rhodobacter sphaeroides (2004), Arch. Biochem. Biophys., 426, 43-54.
[Veitch 2004] Veitch, N.J.; Maugeri, D.A.; Cazzulo, J.J.; Lindqvist, Y.; Barrett, M.P. Transketolase from Leishmania mexicana has a dual subcellular localization (2004), Biochem. J., 382, 759-767.
[Boren 2006] Boren, J.; Ramos-Montoya, A.; Bosch, K.S.; Vreeling, H.; Jonker, A.; Centelles, J.J.; Cascante, M.; Frederiks, W.M. In situ localization of transketolase activity in epithelial cells of different rat tissues and subcellularly in liver parenchymal cells (2006), J. Histochem. Cytochem., 54, 191-199.
[Voelker 2008] Voelker, H.U.; Hagemann, C.; Coy, J.; Wittig, R.; Sommer, S.; Stojic, J.; Haubitz, I.; Vince, G.H.; Kaemmerer, U.; Monoranu, C.M. Expression of transketolase-like 1 and activation of Akt in grade IV glioblastomas compared with grades II and III astrocytic gliomas (2008), Am. J. Clin. Pathol., 130, 50-57.
[Hu 2007] Hu, L.H.; Yang, J.H.; Zhang, D.T.; Zhang, S.; Wang, L.; Cai, P.C.; Zheng, J.F.; Huang, J.S. The TKTL1 gene influences total transketolase activity and cell proliferation in human colon cancer LoVo cells (2007), Anticancer Drugs, 18, 427-433.
[Thomas 2008a] Thomas, A.A.; Le Huerou, Y.; De Meese, J.; Gunawardana, I.; Kaplan, T.; Romoff, T.T.; Gonzales, S.S.; Condroski, K.; Boyd, S.A.; Ballard, J.; Bernat, B.; DeWolf, W.; Han, M.; Lee, P.; Lemieux, C.; Pedersen, R.; Pheneger, J.; Poch, G.; Smith, D.; Sullivan, F.; Weiler, S.; Wright, S.K.; Lin, J.; Brandhuber, B.; Vigers, G. Synthesis, in vitro and in vivo activity of thiamine antagonist transketolase inhibitors (2008), Bioorg. Med. Chem. Lett., 18, 2206-2210.
[Le Huerou 2008] Le Huerou, Y.; Gunawardana, I.; Thomas, A.A.; Boyd, S.A.; de Meese, J.; Dewolf, W.; Gonzales, S.S.; Han, M.; Hayter, L.; Kaplan, T.; Lemieux, C.; Lee, P.; Pheneger, J.; Poch, G.; Romoff, T.T.; Sullivan, F.; Weiler, S.; Wright, S.K.; Lin, J. Prodrug thiamine analogs as inhibitors of the enzyme transketolase (2008), Bioorg. Med. Chem. Lett., 18, 505-508.
[Thomas 2008b] Thomas, A.A.; De Meese, J.; Le Huerou, Y.; Boyd, S.A.; Romoff, T.T.; Gonzales, S.S.; Gunawardana, I.; Kaplan, T.; Sullivan, F.; Condroski, K.; Lyssikatos, J.P.; Aicher, T.D.; Ballard, J.; Bernat, B.; DeWolf, W.; Han, M.; Lemieux, C.; Smith, D.; Weiler, S.; Wright, S.K.; Vigers, G.; Brandhuber, B. Non-charged thiamine analogs as inhibitors of enzyme transketolase (2008), Bioorg. Med. Chem. Lett., 18, 509-512.
[Aucamp 2008] Aucamp, J.P.; Martinez-Torres, R.J.; Hibbert, E.G.; Dalby, P.A. A microplate-based evaluation of complex denaturation pathways: structural stability of Escherichia coli transketolase (2008), Biotechnol. Bioeng., 99, 1303-1310.
[Zerilli 2008] Zerilli, M.; Amato, M.C.; Martorana, A.; Cabibi, D.; Coy, J.F.; Cappello, F.; Pompei, G.; Russo, A.; Giordano, C.; Rodolico, V. Increased expression of transketolase-like-1 in papillary thyroid carcinomas smaller than 1.5 cm in diameter is associated with lymph-node metastases (2008), Cancer, 113, 936-944.
[Zhang 2008] Zhang, S.; Yue, J.X.; Yang, J.H.; Cai, P.C.; Kong, W.J. Overexpression of transketolase protein TKTL1 is associated with occurrence and progression in nasopharyngeal carcinoma: a potential therapeutic target in nasopharyngeal carcinoma (2008), Cancer Biol. Ther., 7, 517-522.
[Voelker 2007] Voelker, H.U.; Scheich, M.; Schmausser, B.; Kaemmerer, U.; Eck, M. Overexpression of transketolase TKTL1 is associated with shorter survival in laryngeal squamous cell carcinomas (2007), Eur. Arch. Otorhinolaryngol., 264, 1431-1436.
[Lonsdale 2006] Lonsdale, D. Three case reports to illustrate clinical applications in the use of erythrocyte transketolase (2006), Evid. Based. Complement Alternat. Med., 4, 247-250.
[Alexander-Kaufman 2009] Alexander-Kaufman, K.; Harper, C. Transketolase: Observations in alcohol-related brain damage research (2009), Int. J. Biochem. Cell Biol., 41, 717-720.
[Krockenberger 2007] Krockenberger, M.; Honig, A.; Rieger, L.; Coy, J.F.; Sutterlin, M.; Kapp, M.; Horn, E.; Dietl, J.; Kammerer, U. Transketolase-like 1 expression correlates with subtypes of ovarian cancer and the presence of distant metastases (2007), Int. J. Gynecol. Cancer, 17, 101-106.
[Froehlich 2009] Froehlich, E.; Fink, I.; Wahl, R. Is transketolase like 1 a target for the treatment of differentiated thyroid carcinoma? A study on thyroid cancer cell lines (2009), Invest. New Drugs, 27, 297-303.
[Hibbert 2007] Hibbert, E.G.; Senussi, T.; Costelloe, S.J.; Lei, W.; Smith, M.E.; Ward, J.M.; Hailes, H.C.; Dalby, P.A. Directed evolution of transketolase activity on non-phosphorylated substrates (2007), J. Biotechnol., 131, 425-432.
[Hibbert 2008] Hibbert, E.G.; Senussi, T.; Smith, M.E.; Costelloe, S.J.; Ward, J.M.; Hailes, H.C.; Dalby, P.A. Directed evolution of transketolase substrate specificity towards an aliphatic aldehyde (2008), J. Biotechnol., 134, 240-245.
[Kohrenhagen 2008] Kohrenhagen, N.; Voelker, H.U.; Schmidt, M.; Kapp, M.; Krockenberger, M.; Frambach, T.; Dietl, J.; Kammerer, U. Expression of transketolase-like 1 (TKTL1) and p-Akt correlates with the progression of cervical neoplasia (2008), J. Obstet. Gynaecol. Res., 34, 293-300.
[Joshi 2008] Joshi, S.; Singh, A.R.; Kumar, A.; Misra, P.C.; Siddiqi, M.I.; Saxena, J.K. Molecular cloning and characterization of Plasmodium falciparum transketolase (2008), Mol. Biochem. Parasitol., 160, 32-41.
[Lovato 2008] Lovato, L.; Cianti, R.; Gini, B.; Marconi, S.; Bianchi, L.; Armini, A.; Anghileri, E.; Locatelli, F.; Paoletti, F.; Franciotta, D.; Bini, L.; Bonetti, B. Transketolase and CNPase I are specifically recognized by IgG autoantibodies in multiple sclerosis patients (2008), Mol. Cell. Proteomics, 7, 2337-2349.
[Domain 2007] Domain, F.; Bina, X.R.; Levy, S.B. Transketolase A, an enzyme in central metabolism, derepresses the marRAB multiple antibiotic resistance operon of Escherichia coli by interaction with MarR (2007), Mol. Microbiol., 66, 383-394.
[Harinarayanan 2008] Harinarayanan, R.; Murphy, H.; Cashel, M. Synthetic growth phenotypes of Escherichia coli lacking ppGpp and transketolase A (tktA) are due to ppGpp-mediated transcriptional regulation of tktB (2008), Mol. Microbiol., 69, 882-894.
[Foeldi 2007] Foeldi, M.; Stickeler, E.; Bau, L.; Kretz, O.; Watermann, D.; Gitsch, G.; Kayser, G.; Zur Hausen, A.; Coy, J.F. Transketolase protein TKTL1 overexpression: A potential biomarker and therapeutic target in breast cancer (2007), Oncol. Rep., 17, 841-845.
[Oh 2009] Oh, S.H.; Witek, R.P.; Bae, S.H.; Darwiche, H.A.; Jung, Y.; Pi, L.; Brown, A.; Petersen, B.E. Detection of transketolase in bone marrow-derived insulin producing cells: Benfotiamine enhances insulin synthesis and glucose metabolism (2009), Stem Cells Dev., 18, 37-46.
[Smith 2008] Smith, M.; Hibbert, E.; Jones, A.; Dalby, P.; Hailesa, H. Enhancing and reversing the stereoselectivity of Escherichia coli transketolase via single-point mutations (2008), Adv. Synth. Catal., 350, 2631-2638.
[Wu 2009] Wu, H.T.; Allie, N.; Myer, L.; Govender, D. Anaplastic nephroblastomas express transketolase-like enzyme 1 (2009), J. Clin. Pathol., 62, 460-463.
[Chen 2009] Chen, H.; Yue, J.; Yang, S.; Ding, H.; Zhao, R.; Zhang, S. Overexpression of transketolase-like gene 1 is associated with cell proliferation in uterine cervix cancer (2009), J. Exp. Clin. Cancer Res., 28, 43-55.
[Zhao 2009] Zhao, Y.; Pan, X.; Zhao, J.; Wang, Y.; Peng, Y.; Zhong, C. Decreased transketolase activity contributes to impaired hippocampal neurogenesis induced by thiamine deficiency (2009), J. Neurochem., 111, 537-546.
[Willige 2009] Willige, B.C.; Kutzer, M.; Tebartz, F.; Bartels, D. Subcellular localization and enzymatic properties of differentially expressed transketolase genes isolated from the desiccation tolerant resurrection plant Craterostigma plantagineum (2009), Planta, 229, 659-666.
[Sawada 2009] Sawada, K.; Taki, A.; Yamakawa, T.; Seki, M. Key role for transketolase activity in erythritol production by Trichosporonoides megachiliensis SN-G42 (2009), J. Biosci. Bioeng., 108, 385-390.
[Meshalkina 2010] Meshalkina, L.E.; Solovjeva, O.N.; Khodak, Y.A.; Drutsa, V.L.; Kochetov, G.A. Isolation and properties of human transketolase (2010), Biochemistry (Moscow), 75, 873-880.
[Kim 2012] Kim, Y.; Kim, E.Y.; Seo, Y.M.; Yoon, T.K.; Lee, W.S.; Lee, K.A. Function of the pentose phosphate pathway and its key enzyme, transketolase, in the regulation of the meiotic cell cycle in oocytes (2012), Clin. Exp. Reprod. Med., 39, 58-67.
[Matsushika 2012] Matsushika, A.; Goshima, T.; Fujii, T.; Inoue, H.; Sawayama, S.; Yano, S. Characterization of non-oxidative transaldolase and transketolase enzymes in the pentose phosphate pathway with regard to xylose utilization by recombinant Saccharomyces cerevisiae (2012), Enzyme Microb. Technol., 51, 16-25.
[Stoffel 2011] Stoffel, S.A.; Alibu, V.P.; Hubert, J.; Ebikeme, C.; Portais, J.C.; Bringaud, F.; Schweingruber, M.E.; Barrett, M.P. Transketolase in Trypanosoma brucei (2011), Mol. Biochem. Parasitol., 179, 1-7.
[Domain 2011] Domain, F.; Bina, X.; Levy, S. Transketolase A, an enzyme in central metabolism, derepresses the marRAB multiple antibiotic resistance operon of Escherichia coli by interaction with MarR (2011), Mol. Microbiol., 80, 853-853.
[Hu 2011] Hu, C.W.; Chang, Y.L.; Chen, S.J.; Kuo-Huang, L.L.; Liao, J.C.; Huang, H.C.; Juan, H.F. Revealing the functions of the transketolase enzyme isoforms in Rhodopseudomonas palustris using a systems biology approach (2011), PLoS ONE, 6, e28329.
[Markert 2014] Markert, B.; Stolzenberger, J.; Brautaset, T.; Wendisch, V.F. Characterization of two transketolases encoded on the chromosome and the plasmid pBM19 of the facultative ribulose monophosphate cycle methylotroph Bacillus methanolicus (2014), BMC Microbiol., 14, 7.
[Khozaei 2015] Khozaei, M.; Fisk, S.; Lawson, T.; Gibon, Y.; Sulpice, R.; Stitt, M.; Lefebvre, S.C.; Raines, C.A. Overexpression of plastid transketolase in tobacco results in a thiamine auxotrophic phenotype (2015), Plant Cell, 27, 432-447.
[Bi 2013] Bi, H.; Wang, M.; Dong, X.; Ai, X. Cloning and expression analysis of transketolase gene in Cucumis sativus L. (2013), Plant Physiol. Biochem., 70, 512-521.
[Xu 2016] Xu, I.M.; Lai, R.K.; Lin, S.H.; Tse, A.P.; Chiu, D.K.; Koh, H.Y.; Law, C.T.; Wong, C.M.; Cai, Z.; Wong, C.C.; Ng, I.O. Transketolase counteracts oxidative stress to drive cancer development (2016), Proc. Natl. Acad. Sci. USA, 113, 725-734.
[Kalhori 2013] Kalhori, N.; Nulit, R.; Go, R. Cloning, expression and characterization of sugarcane (Saccharum officinarum L.) transketolase (2013), Protein J., 32, 551-559.
[Iwata 2017] Iwata, H.; Kobayashi, Y.; Mizushima, D.; Watanabe, T.; Ogihara, J.; Kasumi, T. Complementary function of two transketolase isoforms from Moniliella megachiliensis in relation to stress response (2017), AMB Express, 7, 45 .
[Shi 2019] Shi, J.; Wang, W.; Lin, Y.; Xu, K.; Xu, Y.; Ji, D.; Chen, C.; Xie, C. Insight into transketolase of Pyropia haitanensis under desiccation stress based on integrative analysis of omics and transformation (2019), BMC Plant Biol., 19, 475 .
[Ricciardelli 2015] Ricciardelli, C.; Lokman, N.A.; Cheruvu, S.; Tan, I.A.; Ween, M.P.; Pyragius, C.E.; Ruszkiewicz, A.; Hoffmann, P.; Oehler, M.K. Transketolase is upregulated in metastatic peritoneal implants and promotes ovarian cancer cell proliferation (2015), Clin. Exp. Metastasis, 32, 441-455 .
[Payongsri 2015] Payongsri, P.; Steadman, D.; Hailes, H.C.; Dalby, P.A. Second generation engineering of transketolase for polar aromatic aldehyde substrates (2015), Enzyme Microb. Technol., 71, 45-52 .
[Yu 2020] Yu, H.; Hernandez Lopez, R.I.; Steadman, D.; Mendez-Sanchez, D.; Higson, S.; Cazares-Koerner, A.; Sheppard, T.D.; Ward, J.M.; Hailes, H.C.; Dalby, P.A. Engineering transketolase to accept both unnatural donor and acceptor substrates and produce alpha-hydroxyketones (2020), FEBS J., 287, 1758-1776 .
[Shaw 2018] Shaw, J.A.; Henard, C.A.; Liu, L.; Dieckman, L.M.; Vazquez-Torres, A.; Bourret, T.J. Salmonella enterica serovar Typhimurium has three transketolase enzymes contributing to the pentose phosphate pathway (2018), J. Biol. Chem., 293, 11271-11282 .
[Zhang 2016] Zhang, Q.; Linnemann, T.V.; Schreiber, L.; Bartels, D. The role of transketolase and octulose in the resurrection plant Craterostigma plantagineum (2016), J. Exp. Bot., 67, 3551-3559 .
[Mesquita 2015] Mesquita, A.; Tabara, L.C.; Martinez-Costa, O.; Santos-Rodrigo, N.; Vincent, O.; Escalante, R. Dissecting the function of Atg1 complex in Dictyostelium autophagy reveals a connection with the pentose phosphate pathway enzyme transketolase (2015), Open Biology, 5, 150088 .
[Bi 2019] Bi, H.; Li, F.; Wang, H.; Ai, X. Overexpression of transketolase gene promotes chilling tolerance by increasing the activities of photosynthetic enzymes, alleviating oxidative damage and stabilizing cell structure in Cucumis sativus L. (2019), Physiol. Plant., 167, 502-515 .
[Affaticati 2016] Affaticati, P.E.; Dai, S.B.; Payongsri, P.; Hailes, H.C.; Tittmann, K.; Dalby, P.A. Structural analysis of an evolved transketolase reveals divergent binding modes (2016), Sci. Rep., 6, 35716 .
[Zhao 2018] Zhao, B.; Huo, J.; Liu, N.; Zhang, J.; Dong, J. Transketolase is identified as a target of herbicidal substance alpha-terthienyl by proteomics (2018), Toxins, 10, 41 .